Pathway figure: Effects of Radiotherapy on CAFs
Paper: Radiation-Induced Alterations in Cancer-Associated Fibroblasts: Drivers of Tumor Radioresistance and Therapeutic Targets. Zheng Shi, et al. Biomolecules. 2026 Jun;16(6). PMC13297148, F1
Possible Homo sapiens genes, matched automatically to the figure's text: BCL2, PIEZO1, FAP, STAT3, MMP1, CXCL12, CXCR4

Caption: The Effects of Radiotherapy on CAFs. CAFs survive after radiotherapy due to their unique radioresistance, but they do not remain unchanged—they enter a senescent state, acquire the SASP, and simultaneously exhibit an activated phenotype. Specifically: radiotherapy induces senescence in CAFs, manifested by cell cycle arrest; Senescent CAFs secrete factors such as IL-6 and IL-8 via the SASP, activating the JAK/STAT3 pathway to promote tumor cell proliferation and survival, and recruit immunosuppressive cells; in terms of activation, radiotherapy drives the upregulation of α-SMA through ROS/TGF-β and Piezo1/HIF-1α pathways. Functionally, CAFs exhibit enhanced contractile capacity, reduced proliferative capacity, and altered migration/invasion capabilities
